UMP biosynthesis via de novo pathway in Coxiella burnetii (strain CbuK_Q154) (Coxiella burnetii (strain Q154))

Class: Pyrimidine metabolism

Sub-pathway: (S)-dihydroorotate from bicarbonate
Step 2 of 3: Aspartate carbamoyltransferase catalytic subunit, gene pyrB (CbuK_2145), UniProt B6J6M5, EC 2.1.3.2
  carbamoyl phosphate + L-aspartate = N-carbamoyl-L-aspartate + phosphate + H(+) [RHEA:20013]
  Evidence for the pathway: by sequence model

Sub-pathway: orotate from (S)-dihydroorotate (quinone route)
Step 1 of 1: Dihydroorotate dehydrogenase (quinone), gene pyrD (CbuK_0868), UniProt B6J754, EC 1.3.5.2
  (S)-dihydroorotate + a quinone = orotate + a quinol [RHEA:30187]
  Cofactors: FMN
  Location: Cell membrane; Peripheral membrane protein
  Function: Catalyzes the conversion of dihydroorotate to orotate with quinone as electron acceptor.
  Evidence for the pathway: by sequence model

Sub-pathway: UMP from orotate
Step 2 of 2: Orotidine 5'-phosphate decarboxylase, gene pyrF (CbuK_1305), UniProt B6J887, EC 4.1.1.23
  orotidine 5'-phosphate + H(+) = UMP + CO2 [RHEA:11596]
  Function: Catalyzes the decarboxylation of orotidine 5'-monophosphate (OMP) to uridine 5'-monophosphate (UMP).
  Evidence for the pathway: by sequence model
